Overview of ROS-mediated NRF2 activities
miRNA Influences in NRF2 Pathway Interactions within Cancer Models. Duncan Ayers, et al. J Nucleic Acids. 2015;2015:143636. PMC4546755, F2

Overview of ROS-mediated NRF2 activities. A feedback mechanism exists, which provides a fine balance between free circulating cytoplasmic NRF2 and nuclear ARE motif-bound NRF2, with miRNAs such as miR-29-b1 and miR-144 providing direct regulation of NRF2 expression within the cytoplasm.

Automatic matches of the figure's words to Homo sapiens gene names (unchecked): KEAP1, CUL3, TXN, MIR29B1, NQO1
